Protein kinase Cι: human oncogene, prognostic marker and therapeutic target
Protein kinase Cι: human oncogene, prognostic marker and therapeutic target. Alan P. Fields, et al. Pharmacol Res. ;55(6):487-497. PMC2705893, F1

PKCι resides in several major signaling pathways implicated in human cancer. Many components of these pathway are mutated, often by multiple mechanisms (ie. gene amplification and somatic mutation), in human tumors (indicated by yellow boxes). Arrows indicate flow through signaling pathways; touching boxes indicate directly binding of signaling components. Phosphorylation events are indicated by circled Ps.

Possible Homo sapiens genes, matched automatically to the figure's text: EGF, HGF, EGFR, SRC, BAD, RAC1, PAK1, MYC
